Compound: 8-Oxo-GTP
KEGG compound C22234
Also called: 8-Oxoguanosine triphosphate

## Properties
- Formula: C10H16N5O15P3
- Exact mass: 538.9856
- Mol weight: 539.18

## Reactions
- 8-Oxo-GTP + H2O <=> 8-Oxo-GDP + Orthophosphate (R12532, EC 3.6.1.69)

## Cross-references
- CAS: 21238-36-8
- PubChem: 405226425
- PDB-CCD: 8GT[PDBj]
